Pathway figure: Engineering the de novo biosynthesis of isoflavonoid chemicals in yeast
Paper: De novo biosynthesis of bioactive isoflavonoids by engineered yeast cell factories. Quanli Liu, et al. Nat Commun. 2021;12:6085. PMC8526750, F1

Caption: A multi-phased metabolic engineering strategy was implemented to enable de novo production of isoflavonoids, following the pipeline of screening-reconstruction-application. In screening phase I (green box), a synthetic DEIN pathway was established and metabolic factors improving the performance of rate-limiting reactions were identified using a moderate p-HCA producing platform strain QL11. In reconstruction phase II (orange box), the DEIN production was further optimized in a wild-type strain QL179 harboring the deletion of galactose utilizing genes (GAL7/10/1), through amplifying gene expression, enhancing substrate transfer, combining effective genetic targets identified in phase I and fine-tuning the expression of a key gene involved in competing metabolic pathway (orange triangle). For application phase III (magenta box), the generated DEIN platform strain was used as the starting point for the production of bioactive glucosides PIN and DIN through introducing plant glycosyltransferases and enhancing the supply of glycosyl group donor UDP-glucose. The selected plant biosynthetic genes and overexpressed yeast native genes for isoflavonoid production were highlighted in blue boxes. Magenta arrows, designed DEIN biosynthetic pathway. Blue arrows, reactions for generating glucosides; gray arrows, byproduct pathway. At4CL1, 4-coumarate-coenzyme A ligase 1 from Arabidopsis thaliana; GmCHS8, chalcone synthase from Glycine max; GmCHR5, chalcone reductase from G. max; GmCHIB2, chalcone isomerase from G. max; Ge2-HIS, 2-hydroxyisoflavanone synthase from Glycyrrhiza echinata; GmHID, 2-hydroxyisoflavanone dehydratase from G. max; AtPAL2, phenylalanine ammonia lyase from A. thaliana; AtC4H, cinnamic acid-4-hydroxylase from A. thaliana; FAS1, beta subunit of yeast fatty acid synthetase; CrCPR2, cytochrome P450 reductase from Catharanthus roseus; STB5, yeast native transcriptional factor; EcyjfB, NAD+ kinase from Escherichia coli; GmUGT4, isoflavone 7-O-glucosyltransferase from G. max; PlUGT43, isoflavone 8-C-glucosyltransferase from Pueraria lobate; UGP1, UDP-glucose pyrophosphorylase; PGM1/2, phosphoglucomutase 1/2. In addition, yeast heme degradation was disrupted by deleting heme oxygenase-coding gene HMX1. ER endoplasmic reticulum, E4P erythrose-4-phosphate, PEP phosphoenolpyruvate, L-Phe L-phenylalanine, 5-ALA 5-aminolevulinic acid, UDP-Glc uridine diphosphate-glucose, UTP uridine triphosphate, G-6-P glucose-6-phosphate, G-1-P glucose-1-phosphate.
